EC 3.4.22.B62: cathepsin L3 (BRENDA) (part 1 of 2)
Reaction: 70fold preference for tosyl-Gly-Pro-Arg-7-amido-4-methylcoumarin over typical cathepsin substrates with hydrophobic or aliphatic residues in the S2 position. Efficiently cleaves type I collagen over different pH and temperature conditions
Class: Hydrolases > Acting on peptide bonds (peptidases) > Cysteine endopeptidases
Synonyms: cathepsin L clade 3, cathepsin L3, CL3, CL3-1, CL3-2, FhCL3, FheCL3, NEJ protein 8, newly excysted juvenile protein 8

Protein:
- Fasciola hepatica [Cancela 2008, Corvo 2009, Robinson 2011, Corvo 2013]
- B9VXS1, B9VXS2 (B9VXS1: isoform CL3-2; B9VXS2: isoform CL3-1); Fasciola hepatica [Zawistowska-Deniziak 2013]
- CL3 (B3TM67); Fasciola hepatica [Celias 2019, Mebius 2018, Ferraro 2019]
- CL3 (B3TM67), CL3 (B3TM68) (CL3 (B3TM67): fragment; CL3 (B3TM68): fragment); Fasciola hepatica [Robinson 2009]
- CL3 (B4XC67); Schistosoma mansoni [Mebius 2018]
- P80532; Fasciola hepatica [Tkalcevic 1995]
- Q9GRW4, Q9GRW6 (Q9GRW4: procathepsin L3, fragment; Q9GRW6: procathepsin L3, fragment); Fasciola hepatica [Harmsen 2004]
- Q9GRW6; Fasciola hepatica [Hernandez Alvarez 2015]
- Q9GRW6 (procathepsin L3, fragment); Fasciola hepatica [Reszka 2005]

Natural substrates and products:
- cathepsin L3 is a main component of the juvenile secretory products and may participate in the tissue invasion process; Fasciola hepatica [Corvo 2009]
- does not cleave immunoglobulin; Fasciola hepatica [Corvo 2009]
- Collagen + H2O -> ?; Fasciola hepatica [Zawistowska-Deniziak 2013, Celias 2019, Hernandez Alvarez 2015]
- human immumglobulin G + H2O -> ? (partial cleavage); Fasciola hepatica [Zawistowska-Deniziak 2013]
- pro-interleukin-1beta + H2O -> interleukin-1beta + interleukin-1beta propeptide; Fasciola hepatica [Celias 2019]
- Type I collagen + H2O -> ? (CL3 exhibits the ability to degrade type I collagen efficiently at pH 5.5, 6.3 and 7.0); Fasciola hepatica [Corvo 2009]
- Type I collagen + H2O -> ? (the enzyme with collagenolytic activity favours Pro at P2 and shows a distinctive specificity at the S3 pocket, accommodating preferentially the small Gly residue); Fasciola hepatica [Corvo 2013]

Substrates and products:
- cathepsin L3 has preference for proline in the selective P2 position; Fasciola hepatica [Corvo 2009]
- cathepsin L3 readily cleaves substrates with Pro in the P2 position and peptide substrates mimicking the repeating Gly-Pro-Xaa motifs that occur within the primary sequence of collagen; Fasciola hepatica [Robinson 2011]
- no activity with fibrinogen or fibrin; Schistosoma mansoni [Mebius 2018]
- no cleavage of immunoglobulin; Fasciola hepatica [Corvo 2009]
- the cathepsin L zymogen is autocatalytically activated and processed to mature enzyme by incubation for 2 h at 37°C in 0.1 M sodium citrate buffer (pH 5.0) containing 2 mM dithiothreitol and 2.5 mM EDTA; Fasciola hepatica [Robinson 2011]
- tosyl-Gly-Pro-7-amino-4-methylcoumarin is the preferred substrate in newly excysted juveniles, it is suggested that this activity may be due to cathepsin L3; Fasciola hepatica [Cancela 2008]
- benzyloxycarbonyl-L-Phe-L-Arg-7-amido-4-methylcoumarin + H2O -> benzyloxycarbonyl-L-Phe-L-Arg + 7-amino-4-methylcoumarin; Fasciola hepatica [Corvo 2009]
- benzyloxycarbonyl-L-Val-L-Leu-L-Lys-7-amido-4-methylcoumarin + H2O -> benzyloxycarbonyl-L-Val-L-Leu-L-Lys + 7-amino-4-methylcoumarin; Fasciola hepatica [Corvo 2009]
- benzyloxycarbonyl-Phe-Arg-7-amido-4-methylcoumarin + H2O -> benzyloxycarbonyl-Phe-Arg + 7-amino-4-methylcoumarin; Fasciola hepatica [Corvo 2009]
- benzyloxycarbonyl-Val-Leu-Lys-7-amido-4-methylcoumarin + H2O -> benzyloxycarbonyl-Val-Leu-Lys + 7-amino-4-methylcoumarin; Fasciola hepatica [Corvo 2009]
- Boc-AGPR-7-amido-4-methylcoumarin + H2O -> ?; Fasciola hepatica [Robinson 2011]
- Boc-VLK-7-amido-4-methylcoumarin + H2O -> ?; Fasciola hepatica [Robinson 2011]
- Boc-VPR-7-amido-4-methylcoumarin + H2O -> ?; Fasciola hepatica [Robinson 2011]
- Collagen + H2O -> ?; Fasciola hepatica [Mebius 2018]
- Collagen + H2O -> ? (FhCL3 efficiently cleaves type I collagen over different pH and temperature conditions); Fasciola hepatica [Corvo 2009]
- Fibrinogen + H2O -> ? (FhCL3 demonstrates only minor cleavage of the gamma-chain and slower cleavage of the alpha-chain and beta-chain); Fasciola hepatica [Mebius 2018]
- tosyl-Gly-L-Pro-L-Arg-7-amido-4-methylcoumarin + H2O -> ? (restricted substrate specificity with 70fold preference for tosyl-Gly-L-Pro-L-Arg-7-amido-4-methylcoumarin over benzyloxycarbonyl-L-Phe-L-Arg-7-amido-4-methylcoumarin and benzyloxycarbonyl-L-Val-L-Leu-L-Lys-7-amido-4-methylcoumarin); Fasciola hepatica [Corvo 2009]
- tosyl-Gly-Pro-Arg-7-amido-4-methylcoumarin + H2O -> tosyl-Gly-Pro-Arg + 7-amino-4-methylcoumarin; Fasciola hepatica [Zawistowska-Deniziak 2013, Corvo 2013]
- tosyl-Gly-Pro-Arg-7-amido-4-methylcoumarin + H2O -> tosyl-Gly-Pro-Arg + 7-amino-4-methylcoumarin (70fold preference for tosyl-Gly-Pro-Arg-7-amido-4-methylcoumarin over typical cathepsin substrates with hydrophobic or aliphatic residues in the S2 position); Fasciola hepatica [Corvo 2009]
- tosyl-GPK-7-amido-4-methylcoumarin + H2O -> ?; Fasciola hepatica [Robinson 2011]
- tosyl-GPR-7-amido-4-methylcoumarin + H2O -> ?; Fasciola hepatica [Robinson 2011]
- Type I collagen + H2O -> ? (cathepsin CL3 cleaves at 24 sites within the alpha1 chain and 24 sites within the alpha2 chain of collagen type I); Fasciola hepatica [Robinson 2011]
- type II collagen + H2O -> ? (cathepsin L3 exhibits collagenase activity by cleaving at multiple sites within the alpha1 and alpha2 triple helix regions (Col domains)); Fasciola hepatica [Robinson 2011]
- Z-Gly-Pro-Gly-Gly-Pro-Ala + H2O -> Z-Gly-Pro + Gly + Gly + L-Pro-L-Ala; Fasciola hepatica [Robinson 2011]
- Z-Gly-Pro-Leu-Gly-Pro + H2O -> Z-Gly-Pro + L-Leu + Gly + L-Pro; Fasciola hepatica [Robinson 2011]
- Z-Leu-Arg-NHMe + H2O -> ?; Fasciola hepatica [Robinson 2011]
- Z-Phe-Arg-NHMe + H2O -> ?; Fasciola hepatica [Robinson 2011]
- Z-Val-Leu-Lys-7-amido-4-methylcoumarin -> Z-Val-Leu-Lys + 7-amino-4-methylcoumarin; Fasciola hepatica [Corvo 2013]
- Z-VVR-7-amido-4-methylcoumarin + H2O -> ?; Fasciola hepatica [Robinson 2011]

Inhibitors (-):
- cathepsin L inhibitors with activity against the liver fluke identified from a focus library of quinoxaline 1,4-di-N-oxide derivatives, library screening, overview. Analysis of me-ligand interactions in silico by molecular docking and molecular dynamic (MD) simulations. The compounds readily kill newly excysted juveniles of Fasciola hepaticaa in vitro and have low cytotoxicityin a Hep-G2 cell line and bovine spermatozoa. No inhibition by quinoxaline-2-carbaldehyde 1,4-dioxide, 3-aminoquinoxaline-2-carbonitrile 1,4-dioxide, 3-amino-6,7-dichloroquinoxaline-2-carbonitrile 1,4-dioxide, and 3-methyl-N-phenyl-7-[(E)-[2-(prop-2-en-1-ylcarbamothioyl)hydrazinylidene]methyl]quinoxaline-2-carboxamide 1,4-dioxide; Fasciola hepatica [Ferraro 2019]
- virtual inhibitor screening is carried out by docking inhibitors obtained from the MYBRIDGE-HitFinder database to FhCL3 and human cathepsin L substrate-binding sites. On the basis of dock-scores, five compounds are predicted as selective inhibitors of FhCL3, molecular dynamic simulations. The active site-binding compounds prevent substrate processing by competitive inhibition. Structure-based drug design strategy, overview. Calculation of inhibition kinetics and thermodynamics; Fasciola hepatica [Hernandez Alvarez 2015]
- (2E)-2-[(2,3-dimethyl-1,4-dioxidoquinoxalin-6-yl)methylidene]-N-(2-phenylethyl)hydrazinecarboxamide (32% inhibiton at 0.01 mM); Fasciola hepatica [Ferraro 2019]
- (2E)-2-[(2-amino-3-cyano-1,4-dioxidoquinoxalin-6-yl)methylidene]-N-(2-phenylethyl)hydrazinecarboxamide (61% inhibiton at 0.01 mM); Fasciola hepatica [Ferraro 2019]
- (2E)-2-[(2-amino-3-cyano-1,4-dioxidoquinoxalin-6-yl)methylidene]-N-(prop-2-en-1-yl)hydrazinecarbothioamide (39% inhibiton at 0.01 mM); Fasciola hepatica [Ferraro 2019]
- (2E)-2-[(2-amino-3-cyano-1,4-dioxidoquinoxalin-6-yl)methylidene]-N-butylhydrazinecarboxamide (27% inhibiton at 0.01 mM); Fasciola hepatica [Ferraro 2019]
- (2E)-N'-(2-[(naphthalen-1-ylmethyl)sulfanyl]acetyl)-3-phenylprop-2-enehydrazide; Fasciola hepatica [Hernandez Alvarez 2015]
- (2Z)-2-[(2E)-[(2,3-dimethyl-1,4-dioxidoquinoxalin-6-yl)methylidene]hydrazinylidene]-3-(prop-2-en-1-yl)-1,3-thiazolidin-4-one (22% inhibiton at 0.01 mM); Fasciola hepatica [Ferraro 2019]
- (6,7-difluoro-3-methyl-1,4-dioxidoquinoxalin-2-yl)(phenyl)methanone (17% inhibiton at 0.01 mM); Fasciola hepatica [Ferraro 2019]
- 2-([4-benzyl-5-(pyridin-4-yl)-4H-1,2,4-triazol-3-yl]sulfanyl)-1-(1,2,3,4-tetrahydroquinolin-1-yl)ethan-1-one; Fasciola hepatica [Hernandez Alvarez 2015]
- 2-methylquinoxaline 1,4-dioxide (8% inhibiton at 0.01 mM); Fasciola hepatica [Ferraro 2019]
- 3-amino-7-([ethyl[(2Z)-3-phenylprop-2-en-1-yl]amino]methyl)quinoxaline-2-carbonitrile 1,4-dioxide (45% inhibiton at 0.01 mM); Fasciola hepatica [Ferraro 2019]
- 3-methyl-N-phenyl-7-([4-[(2E)-3-phenylprop-2-en-1-yl]piperazin-1-yl]methyl)quinoxaline-2-carboxamide 1,4-dioxide (49% inhibiton at 0.01 mM); Fasciola hepatica [Ferraro 2019]
- 3-methyl-N-phenylquinoxaline-2-carboxamide 1,4-dioxide (40% inhibiton at 0.01 mM); Fasciola hepatica [Ferraro 2019]
- 4-(2,5-dimethyl-1H-pyrrol-1-yl)-N'-(5-methyl-3-phenyl-1,2-oxazole-4-carbonyl)benzohydrazide; Fasciola hepatica [Hernandez Alvarez 2015]
- 4-[4-(benzyloxy)phenyl]-3-([(4-methylphenyl)methyl]sulfanyl)-4,5-dihydro-1H-1,2,4-triazol-5-one; Fasciola hepatica [Hernandez Alvarez 2015]
- 6,7-dichloro-2-methyl-3-(phenylsulfanyl)quinoxaline 1,4-dioxide (22% inhibiton at 0.01 mM); Fasciola hepatica [Ferraro 2019]
- 6-[(E)-[(2Z)-[4-(4-chlorophenyl)-3-(prop-2-en-1-yl)-1,3-thiazol-2(3H)-ylidene]hydrazinylidene]methyl]-2,3-dimethylquinoxaline 1,4-dioxide (2% inhibiton at 0.01 mM); Fasciola hepatica [Ferraro 2019]
- 6-[(E)-[(2Z)-[4-oxo-3-(prop-2-en-1-yl)-1,3-thiazolidin-2-ylidene]hydrazinylidene]methyl]-N,3-diphenylquinoxaline-2-carboxamide 1,4-dioxide (81% inhibiton at 0.01 mM); Fasciola hepatica [Ferraro 2019]
- 7-[ethyl[(2E)-3-phenylprop-2-en-1-yl]amino]-3-methyl-N-phenylquinoxaline-2-carboxamide 1,4-dioxide (54% inhibiton at 0.01 mM); Fasciola hepatica [Ferraro 2019]
- [1,4-dioxido-3-(trifluoromethyl)quinoxalin-2-yl](phenyl)methanone (22% inhibiton at 0.01 mM); Fasciola hepatica [Ferraro 2019]
- [6,7-difluoro-1,4-dioxido-3-(trifluoromethyl)quinoxalin-2-yl](phenyl)methanone (38% inhibiton at 0.01 mM); Fasciola hepatica [Ferraro 2019]
- cathepsin K inhibitor II (i.e. Z-LNHNHCONHNHLF-Boc); Fasciola hepatica [Robinson 2011]
- E-64; Fasciola hepatica [Zawistowska-Deniziak 2013]
- ethyl 3-methyl-7-[(E)-[2-(prop-2-en-1-ylcarbamothioyl)hydrazinylidene]methyl]quinoxaline-2-carboxylate 1,4-dioxide (58% inhibiton at 0.01 mM); Fasciola hepatica [Ferraro 2019]
- ethyl 3-methylquinoxaline-2-carboxylate 1,4-dioxide (5% inhibiton at 0.01 mM); Fasciola hepatica [Ferraro 2019]
- ethyl 3-phenyl-7-([4-[(2E)-3-phenylprop-2-en-1-yl]piperazin-1-yl]methyl)quinoxaline-2-carboxylate 1,4-dioxide (61% inhibiton at 0.01 mM); Fasciola hepatica [Ferraro 2019]
- ethyl 3-phenyl-7-[(E)-[2-(prop-2-en-1-ylcarbamothioyl)hydrazinylidene]methyl]quinoxaline-2-carboxylate 1,4-dioxide (86% inhibiton at 0.01 mM); Fasciola hepatica [Ferraro 2019]
- ethyl 6,7-dichloro-3-phenylquinoxaline-2-carboxylate 1,4-dioxide (35% inhibiton at 0.01 mM); Fasciola hepatica [Ferraro 2019]
- methyl (2E)-2-[(2,3-dimethyl-1,4-dioxidoquinoxalin-6-yl)methylidene]hydrazinecarboxylate (3% inhibiton at 0.01 mM); Fasciola hepatica [Ferraro 2019]
- methyl (2E)-2-[(2-amino-3-cyano-1,4-dioxidoquinoxalin-6-yl)methylidene]hydrazinecarboxylate (27% inhibiton at 0.01 mM); Fasciola hepatica [Ferraro 2019]
- N,3-diphenyl-6-[(E)-[2-(prop-2-en-1-ylcarbamothioyl)hydrazinylidene]methyl]quinoxaline-2-carboxamide 1,4-dioxide (79% inhibiton at 0.01 mM); Fasciola hepatica [Ferraro 2019]
- N1-[3,5-bis(trifluoromethyl)phenyl]-N2-(1-ethynylcyclohexyl)benzene-1,2-dicarboxamide; Fasciola hepatica [Hernandez Alvarez 2015]
- Z-Phe-Ala-CHN2; Fasciola hepatica [Robinson 2011]

Ki:
- 0.00000905 mM for cathepsin K inhibitor II (in 100 mM sodium phosphate buffer (pH 6.0) containing 1 mM dithiothreitol and 1 mM EDTA, at 37°C); Fasciola hepatica [Robinson 2011]
- 0.0003365 mM for Z-Phe-Ala-CHN2 (in 100 mM sodium phosphate buffer (pH 6.0) containing 1 mM dithiothreitol and 1 mM EDTA, at 37°C); Fasciola hepatica [Robinson 2011]

KM:
- 0.0041 mM for tosyl-Gly-L-Pro-L-Arg-7-amido-4-methylcoumarin (in 50 mM sodium phosphate, pH 6.5, 1 mM dithiothreitol, 1 mM EDTA, at 24°C); Fasciola hepatica [Corvo 2009]
- 0.0041 mM for tosyl-Gly-Pro-Arg-7-amido-4-methylcoumarin; Fasciola hepatica [Corvo 2009]
- 0.0041 mM for tosyl-Gly-Pro-Arg-7-amido-4-methylcoumarin (wild type enzyme, in 0.1 M sodium phosphate buffer, pH 6.0, 1 mM dithiothreitol and 1 mM EDTA at 25°C); Fasciola hepatica [Corvo 2013]
- 0.0052 mM for tosyl-Gly-Pro-Arg-7-amido-4-methylcoumarin (mutant enzyme W67L, in 0.1 M sodium phosphate buffer, pH 6.0, 1 mM dithiothreitol and 1 mM EDTA at 25°C); Fasciola hepatica [Corvo 2013]
- 0.00613 mM for Boc-VLK-7-amido-4-methylcoumarin (in 100 mM sodium phosphate buffer (pH 6.0) containing 1 mM dithiothreitol and 1 mM EDTA, at 37°C); Fasciola hepatica [Robinson 2011]
- 0.0067 mM for tosyl-Gly-Pro-Arg-7-amido-4-methylcoumarin (mutant enzyme H61N/W67L, in 0.1 M sodium phosphate buffer, pH 6.0, 1 mM dithiothreitol and 1 mM EDTA at 25°C); Fasciola hepatica [Corvo 2013]
- 0.0096 mM for Boc-AGPR-7-amido-4-methylcoumarin (in 100 mM sodium phosphate buffer (pH 6.0) containing 1 mM dithiothreitol and 1 mM EDTA, at 37°C); Fasciola hepatica [Robinson 2011]
- 0.0098 mM for tosyl-GPK-7-amido-4-methylcoumarin (in 100 mM sodium phosphate buffer (pH 6.0) containing 1 mM dithiothreitol and 1 mM EDTA, at 37°C); Fasciola hepatica [Robinson 2011]
- 0.0106 mM for tosyl-GPR-7-amido-4-methylcoumarin (in 100 mM sodium phosphate buffer (pH 6.0) containing 1 mM dithiothreitol and 1 mM EDTA, at 37°C); Fasciola hepatica [Robinson 2011]
- 0.0117 mM for Z-VVR-7-amido-4-methylcoumarin (in 100 mM sodium phosphate buffer (pH 6.0) containing 1 mM dithiothreitol and 1 mM EDTA, at 37°C); Fasciola hepatica [Robinson 2011]
- 0.0157 mM for benzyloxycarbonyl-L-Val-L-Leu-L-Lys-7-amido-4-methylcoumarin (in 50 mM sodium phosphate, pH 6.5, 1 mM dithiothreitol, 1 mM EDTA, at 24°C); Fasciola hepatica [Corvo 2009]
- 0.0157 mM for benzyloxycarbonyl-Val-Leu-Lys-7-amido-4-methylcoumarin; Fasciola hepatica [Corvo 2009]
- 0.0157 mM for Z-Val-Leu-Lys-7-amido-4-methylcoumarin (wild type enzyme, in 0.1 M sodium phosphate buffer, pH 6.0, 1 mM dithiothreitol and 1 mM EDTA at 25°C); Fasciola hepatica [Corvo 2013]
- 0.02005 mM for Z-Phe-Arg-NHMe (in 100 mM sodium phosphate buffer (pH 6.0) containing 1 mM dithiothreitol and 1 mM EDTA, at 37°C); Fasciola hepatica [Robinson 2011]
- 0.0211 mM for Boc-VPR-7-amido-4-methylcoumarin (in 100 mM sodium phosphate buffer (pH 6.0) containing 1 mM dithiothreitol and 1 mM EDTA, at 37°C); Fasciola hepatica [Robinson 2011]
- 0.0235 mM for benzyloxycarbonyl-Phe-Arg-7-amido-4-methylcoumarin; Fasciola hepatica [Corvo 2009]
- 0.02353 mM for benzyloxycarbonyl-L-Phe-L-Arg-7-amido-4-methylcoumarin (in 50 mM sodium phosphate, pH 6.5, 1 mM dithiothreitol, 1 mM EDTA, at 24°C); Fasciola hepatica [Corvo 2009]
- 0.0287 mM for Z-Val-Leu-Lys-7-amido-4-methylcoumarin (mutant enzyme H61N/W67L, in 0.1 M sodium phosphate buffer, pH 6.0, 1 mM dithiothreitol and 1 mM EDTA at 25°C); Fasciola hepatica [Corvo 2013]
- 0.0448 mM for Z-Val-Leu-Lys-7-amido-4-methylcoumarin (mutant enzyme W67L, in 0.1 M sodium phosphate buffer, pH 6.0, 1 mM dithiothreitol and 1 mM EDTA at 25°C); Fasciola hepatica [Corvo 2013]
- 0.048 mM for Z-Leu-Arg-NHMe (in 100 mM sodium phosphate buffer (pH 6.0) containing 1 mM dithiothreitol and 1 mM EDTA, at 37°C); Fasciola hepatica [Robinson 2011]

kcat:
- 0.0053 s-1 for tosyl-Gly-Pro-Arg-7-amido-4-methylcoumarin (mutant enzyme W67L, in 0.1 M sodium phosphate buffer, pH 6.0, 1 mM dithiothreitol and 1 mM EDTA at 25°C); Fasciola hepatica [Corvo 2013]
- 0.0072 s-1 for tosyl-Gly-Pro-Arg-7-amido-4-methylcoumarin (mutant enzyme H61N/W67L, in 0.1 M sodium phosphate buffer, pH 6.0, 1 mM dithiothreitol and 1 mM EDTA at 25°C); Fasciola hepatica [Corvo 2013]
- 0.01 s-1 for Boc-VLK-7-amido-4-methylcoumarin (in 100 mM sodium phosphate buffer (pH 6.0) containing 1 mM dithiothreitol and 1 mM EDTA, at 37°C); Fasciola hepatica [Robinson 2011]
- 0.02 s-1 for Z-Phe-Arg-NHMe (in 100 mM sodium phosphate buffer (pH 6.0) containing 1 mM dithiothreitol and 1 mM EDTA, at 37°C); Fasciola hepatica [Robinson 2011]
- 0.03 s-1 for Z-Val-Leu-Lys-7-amido-4-methylcoumarin (mutant enzyme H61N/W67L, in 0.1 M sodium phosphate buffer, pH 6.0, 1 mM dithiothreitol and 1 mM EDTA at 25°C); Fasciola hepatica [Corvo 2013]
- 0.03 s-1 for Z-Val-Leu-Lys-7-amido-4-methylcoumarin (mutant enzyme W67L, in 0.1 M sodium phosphate buffer, pH 6.0, 1 mM dithiothreitol and 1 mM EDTA at 25°C); Fasciola hepatica [Corvo 2013]
- 0.033 s-1 for Boc-VPR-7-amido-4-methylcoumarin (in 100 mM sodium phosphate buffer (pH 6.0) containing 1 mM dithiothreitol and 1 mM EDTA, at 37°C); Fasciola hepatica [Robinson 2011]
- 0.043 s-1 for Z-VVR-7-amido-4-methylcoumarin (in 100 mM sodium phosphate buffer (pH 6.0) containing 1 mM dithiothreitol and 1 mM EDTA, at 37°C); Fasciola hepatica [Robinson 2011]
- 0.15 s-1 for tosyl-GPK-7-amido-4-methylcoumarin (in 100 mM sodium phosphate buffer (pH 6.0) containing 1 mM dithiothreitol and 1 mM EDTA, at 37°C); Fasciola hepatica [Robinson 2011]
- 0.33 s-1 for benzyloxycarbonyl-L-Val-L-Leu-L-Lys-7-amido-4-methylcoumarin (in 50 mM sodium phosphate, pH 6.5, 1 mM dithiothreitol, 1 mM EDTA, at 24°C); Fasciola hepatica [Corvo 2009]
- 0.33 s-1 for benzyloxycarbonyl-Val-Leu-Lys-7-amido-4-methylcoumarin; Fasciola hepatica [Corvo 2009]
- 0.33 s-1 for Z-Val-Leu-Lys-7-amido-4-methylcoumarin (wild type enzyme, in 0.1 M sodium phosphate buffer, pH 6.0, 1 mM dithiothreitol and 1 mM EDTA at 25°C); Fasciola hepatica [Corvo 2013]
- 0.39 s-1 for benzyloxycarbonyl-L-Phe-L-Arg-7-amido-4-methylcoumarin (in 50 mM sodium phosphate, pH 6.5, 1 mM dithiothreitol, 1 mM EDTA, at 24°C); Fasciola hepatica [Corvo 2009]
- 0.39 s-1 for benzyloxycarbonyl-Phe-Arg-7-amido-4-methylcoumarin; Fasciola hepatica [Corvo 2009]
- 0.58 s-1 for Boc-AGPR-7-amido-4-methylcoumarin (in 100 mM sodium phosphate buffer (pH 6.0) containing 1 mM dithiothreitol and 1 mM EDTA, at 37°C); Fasciola hepatica [Robinson 2011]
- 1.015 s-1 for tosyl-GPR-7-amido-4-methylcoumarin (in 100 mM sodium phosphate buffer (pH 6.0) containing 1 mM dithiothreitol and 1 mM EDTA, at 37°C); Fasciola hepatica [Robinson 2011]
- 1.2 s-1 for Z-Leu-Arg-NHMe (in 100 mM sodium phosphate buffer (pH 6.0) containing 1 mM dithiothreitol and 1 mM EDTA, at 37°C); Fasciola hepatica [Robinson 2011]
- 6 s-1 for tosyl-Gly-L-Pro-L-Arg-7-amido-4-methylcoumarin (in 50 mM sodium phosphate, pH 6.5, 1 mM dithiothreitol, 1 mM EDTA, at 24°C); Fasciola hepatica [Corvo 2009]
- 6 s-1 for tosyl-Gly-Pro-Arg-7-amido-4-methylcoumarin; Fasciola hepatica [Corvo 2009]
- 6 s-1 for tosyl-Gly-Pro-Arg-7-amido-4-methylcoumarin (wild type enzyme, in 0.1 M sodium phosphate buffer, pH 6.0, 1 mM dithiothreitol and 1 mM EDTA at 25°C); Fasciola hepatica [Corvo 2013]

kcat/KM:
- 0.59 mM-1 s-1 for Z-Val-Leu-Lys-7-amido-4-methylcoumarin (mutant enzyme W67L, in 0.1 M sodium phosphate buffer, pH 6.0, 1 mM dithiothreitol and 1 mM EDTA at 25°C); Fasciola hepatica [Corvo 2013]
- 0.9993 mM-1 s-1 for Z-Phe-Arg-NHMe (in 100 mM sodium phosphate buffer (pH 6.0) containing 1 mM dithiothreitol and 1 mM EDTA, at 37°C); Fasciola hepatica [Robinson 2011]
- 1.017 mM-1 s-1 for tosyl-Gly-Pro-Arg-7-amido-4-methylcoumarin (mutant enzyme W67L, in 0.1 M sodium phosphate buffer, pH 6.0, 1 mM dithiothreitol and 1 mM EDTA at 25°C); Fasciola hepatica [Corvo 2013]
- 1.037 mM-1 s-1 for Z-Val-Leu-Lys-7-amido-4-methylcoumarin (mutant enzyme H61N/W67L, in 0.1 M sodium phosphate buffer, pH 6.0, 1 mM dithiothreitol and 1 mM EDTA at 25°C); Fasciola hepatica [Corvo 2013]
- 1.072 mM-1 s-1 for tosyl-Gly-Pro-Arg-7-amido-4-methylcoumarin (mutant enzyme H61N/W67L, in 0.1 M sodium phosphate buffer, pH 6.0, 1 mM dithiothreitol and 1 mM EDTA at 25°C); Fasciola hepatica [Corvo 2013]
- 1.564 mM-1 s-1 for Boc-VPR-7-amido-4-methylcoumarin (in 100 mM sodium phosphate buffer (pH 6.0) containing 1 mM dithiothreitol and 1 mM EDTA, at 37°C); Fasciola hepatica [Robinson 2011]
- 1.748 mM-1 s-1 for Boc-VLK-7-amido-4-methylcoumarin (in 100 mM sodium phosphate buffer (pH 6.0) containing 1 mM dithiothreitol and 1 mM EDTA, at 37°C); Fasciola hepatica [Robinson 2011]
- 1464 mM-1 s-1 for tosyl-Gly-L-Pro-L-Arg-7-amido-4-methylcoumarin (in 50 mM sodium phosphate, pH 6.5, 1 mM dithiothreitol, 1 mM EDTA, at 24°C); Fasciola hepatica [Corvo 2009]
- 1464 mM-1 s-1 for tosyl-Gly-Pro-Arg-7-amido-4-methylcoumarin (wild type enzyme, in 0.1 M sodium phosphate buffer, pH 6.0, 1 mM dithiothreitol and 1 mM EDTA at 25°C); Fasciola hepatica [Corvo 2013]
- 16.78 mM-1 s-1 for benzyloxycarbonyl-L-Phe-L-Arg-7-amido-4-methylcoumarin (in 50 mM sodium phosphate, pH 6.5, 1 mM dithiothreitol, 1 mM EDTA, at 24°C); Fasciola hepatica [Corvo 2009]
- 20.76 mM-1 s-1 for benzyloxycarbonyl-L-Val-L-Leu-L-Lys-7-amido-4-methylcoumarin (in 50 mM sodium phosphate, pH 6.5, 1 mM dithiothreitol, 1 mM EDTA, at 24°C); Fasciola hepatica [Corvo 2009]
- 20.76 mM-1 s-1 for Z-Val-Leu-Lys-7-amido-4-methylcoumarin (wild type enzyme, in 0.1 M sodium phosphate buffer, pH 6.0, 1 mM dithiothreitol and 1 mM EDTA at 25°C); Fasciola hepatica [Corvo 2013]
- 25 mM-1 s-1 for Z-Leu-Arg-NHMe (in 100 mM sodium phosphate buffer (pH 6.0) containing 1 mM dithiothreitol and 1 mM EDTA, at 37°C); Fasciola hepatica [Robinson 2011]
- 3.697 mM-1 s-1 for Z-VVR-7-amido-4-methylcoumarin (in 100 mM sodium phosphate buffer (pH 6.0) containing 1 mM dithiothreitol and 1 mM EDTA, at 37°C); Fasciola hepatica [Robinson 2011]
- 36.42 mM-1 s-1 for tosyl-GPK-7-amido-4-methylcoumarin (in 100 mM sodium phosphate buffer (pH 6.0) containing 1 mM dithiothreitol and 1 mM EDTA, at 37°C); Fasciola hepatica [Robinson 2011]
- 60.76 mM-1 s-1 for Boc-AGPR-7-amido-4-methylcoumarin (in 100 mM sodium phosphate buffer (pH 6.0) containing 1 mM dithiothreitol and 1 mM EDTA, at 37°C); Fasciola hepatica [Robinson 2011]
- 95.77 mM-1 s-1 for tosyl-GPR-7-amido-4-methylcoumarin (in 100 mM sodium phosphate buffer (pH 6.0) containing 1 mM dithiothreitol and 1 mM EDTA, at 37°C); Fasciola hepatica [Robinson 2011]

Function:
- homology modeling of FhCL3 using the three dimensional structure of proFhCL1 C25G, PDB ID 2O6X, as a template; Fasciola hepatica [Hernandez Alvarez 2015]
- physiological function (although no direct anticoagulant effect of the peptidases is observed, cathepsin peptidases from Fasciola are able to degrade purified fibrinogen, with FhCL1 having the highest fibrinogenolytic activity. FhCL1 and FhCL2 also both efficiently degrade fibrin, but FhCL3 does not. FhCL1 has a larger fibrinogenolytic activity than FhCL2 and FhCL3 and is capable of degradation of the fibrinogen alpha-chain, beta-chain, and gamma-chain. FhCL2 andFhCL3 demonstrate only minor cleavage of the gamma-chain and slower cleavage of the alpha-chain and beta-chain compared to FhCL1); Fasciola hepatica [Mebius 2018]
- physiological function (in the case of the helminth trematode Fasciola hepatica, the secretion of different cathepsin L cysteine peptidases (FhCL) is crucial for the parasite survival. Among these enzymes, cathepsin L3 (FhCL3) is expressed mainly in the juvenile or invasive stage. The ability of FhCL3 to digest collagen is critical for intestinal tissue invasion during juvenile larvae migration. FhCL3 induces a non-canonical inflammasome activation in dendritic cells (DCs) of C57BL/6 mice, leading to interleukin (IL)-1beta and IL-18 production without a previous microbial priming. This activation is depending on the cysteine protease activity of FhCL3 and the NLRP3 receptor, but independent of caspase activation. FhCL3 is internalized by DCs, promoting pro-IL-1beta cleavage to its mature and biologically active form IL-1beta, which is released to the extracellular environment. The FhCL3-induced NLRP3 inflammasome activation conditions DCs to promote a singular adaptive immune response, characterized by increased production of IFN-gamma and IL-13. Due to the poor colocalization of FhCL3 with endosomes or lysosomes, the mechanism of endocytosis could be different from that used by FhCL1. The lack of involvement of NF-kkappaB in FhCL3-induced DCs activation, suggests that other/s transcription factor might be involved in the synthesis of pro-IL-1beta); Fasciola hepatica [Celias 2019]
- physiological function (schistosomal cathepsin peptidases are not able to cleave fibrinogen or fibrin, which is in line with the presence of other anticoagulant and fibrinolytic strategies adopted by schistosomes. This allows schistosomes to counteract fibrin formation at their surface, allowing blood-feeding and survival of the parasite within its host); Schistosoma mansoni [Mebius 2018]
- physiological function (the dormant larvae of Fasciola hepatica express a specific cathepsin L protease, CL3, stored as an inactive zymogen that is rapidly secreted and activated following emergence from their cysts to become infective larvae); Fasciola hepatica [Robinson 2009]
- physiological function (the enzyme enables the parasite penetrate the intestinal wall); Fasciola hepatica [Corvo 2013]

Expression:
- up-regulated (maximum expression level is observed in newly excysted juveniles immediately after excystment); Fasciola hepatica [Zawistowska-Deniziak 2013]

Localisation:
- extracellular (the enzyme is secreted); Fasciola hepatica, Schistosoma mansoni [Celias 2019, Mebius 2018, Ferraro 2019, Hernandez Alvarez 2015]

Source tissue:
- cathepsin L3 (FhCL3) is expressed mainly in the juvenile or invasive stage; Fasciola hepatica [Celias 2019]
- cathepsin L3 is not represented in adult fluke secretions; Fasciola hepatica [Robinson 2009]
- juvenile; Fasciola hepatica [Reszka 2005]
- juvenile (cathepsin L3 is a main component of the juvenile secretory products and may participate in invasion); Fasciola hepatica [Corvo 2009]
- juvenile (newly excysted); Fasciola hepatica [Tkalcevic 1995, Zawistowska-Deniziak 2013]
- juvenile (newly excysted juvenile); Fasciola hepatica [Cancela 2008]
- juvenile (specifically present in newly excysted juveniles); Fasciola hepatica [Harmsen 2004]
- larva (CL3 is a main component of the juvenile secretory products); Fasciola hepatica [Corvo 2009]
- larva (cathepsin L3 is speciic or the infective newly excysted juveniles); Fasciola hepatica [Robinson 2009]
- larva (infective larvae traversing the gut wall secrete cathepsin L3); Fasciola hepatica [Robinson 2011]

Post-translational modification:
- proteolytic modification (the propeptide of CL3 plays an important role in inducing immunity against Fasciola hepatica infection); Fasciola hepatica [Harmsen 2004]

Variants:
- H61N/W67L (the double mutant presents a profile very similar to the W67L single mutant); Fasciola hepatica [Corvo 2013]
- W67L (the mutation renders the enzyme incapable of digesting collagen. The mutant shows drastic diminution in specificity towards tosyl-Gly-Pro-Arg-7-amido-4-methylcoumarin (1440fold) and also large (35fold) decrease in specificity towards Z-Val-Leu-Lys-7-amido-4-methylcoumarin); Fasciola hepatica [Corvo 2013]

Subunits:
- x * 24500, mature enzyme, SDS-PAGE; Fasciola hepatica [Robinson 2011]
- x * 37000, proenzyme, SDS-PAGE; Fasciola hepatica [Robinson 2011]
- x * 38080, isoform CL3-1, calculated from amino acid sequence; Fasciola hepatica [Zawistowska-Deniziak 2013]
- x * 38280, isoform CL3-2, calculated from amino acid sequence; Fasciola hepatica [Zawistowska-Deniziak 2013]
- x * 46000, recombinant proenzyme, SDS-PAGE; Fasciola hepatica [Zawistowska-Deniziak 2013]

References:
[Harmsen 2004] Harmsen, M.M.; Cornelissen, J.B.; Buijs, H.E.; Boersma, W.J.; Jeurissen, S.H.; van Milligen, F.J. Identification of a novel Fasciola hepatica cathepsin L protease containing protective epitopes within the propeptide (2004), Int. J. Parasitol., 34, 675-682.
[Tkalcevic 1995] Tkalcevic, J.; Ashman, K.; Meeusen, E. Fasciola hepatica: rapid identification of newly excysted juvenile proteins (1995), Biochem. Biophys. Res. Commun., 213, 169-174.
[Cancela 2008] Cancela, M.; Acosta, D.; Rinaldi, G.; Silva, E.; Duran, R.; Roche, L.; Zaha, A.; Carmona, C.; Tort, J.F. A distinctive repertoire of cathepsins is expressed by juvenile invasive Fasciola hepatica (2008), Biochimie, 90, 1461-1475.
[Corvo 2009] Corvo, I.; Cancela, M.; Cappetta, M.; Pi-Denis, N.; Tort, J.F.; Roche, L. The major cathepsin L secreted by the invasive juvenile Fasciola hepatica prefers proline in the S2 subsite and can cleave collagen (2009), Mol. Biochem. Parasitol., 167, 41-47.
[Reszka 2005] Reszka, N.; Cornelissen, J.B.; Harmsen, M.M.; Bienkowska-Szewczyk, K.; de Bree, J.; Boersma, W.J.; Rijsewijk, F.A. Fasciola hepatica procathepsin L3 protein expressed by a baculovirus recombinant can partly protect rats against fasciolosis (2005), Vaccine, 23, 2987-2993.
[Robinson 2009] Robinson, M.W.; Menon, R.; Donnelly, S.M.; Dalton, J.P.; Ranganathan, S. An integrated transcriptomics and proteomics analysis of the secretome of the helminth pathogen Fasciola hepatica: proteins associated with invasion and infection of the mammalian host (2009), Mol. Cell. Proteomics, 8, 1891-1907.
[Robinson 2011] Robinson, M.W.; Corvo, I.; Jones, P.M.; George, A.M.; Padula, M.P.; To, J.; Cancela, M.; Rinaldi, G.; Tort, J.F.; Roche, L.; Dalton, J.P. Collagenolytic activities of the major secreted cathepsin L peptidases involved in the virulence of the helminth pathogen, Fasciola hepatica (2011), PLoS Negl. Trop. Dis., 5, e1012.
[Zawistowska-Deniziak 2013] Zawistowska-Deniziak, A.; Wasyl, K.; Norbury, L.J.; Wesolowska, A.; Bien, J.; Grodzik, M.; Wisniewski, M.; Baska, P.; Wedrychowicz, H. Characterization and differential expression of cathepsin L3 alleles from Fasciola hepatica (2013), Mol. Biochem. Parasitol., 190, 27-37.
[Corvo 2013] Corvo, I.; ODonoghue, A.J.; Pastro, L.; Pi-Denis, N.; Eroy-Reveles, A.; Roche, L.; McKerrow, J.H.; Dalton, J.P.; Craik, C.S.; Caffrey, C.R.; Tort, J.F. Dissecting the active site of the collagenolytic cathepsin L3 protease of the invasive stage of Fasciola hepatica (2013), PLoS Negl. Trop. Dis., 7, e2269.
[Celias 2019] Celias, D.P.; Corvo, I.; Silvane, L.; Tort, J.F.; Chiapello, L.S.; Fresno, M.; Arranz, A.; Motran, C.C.; Cervi, L. Cathepsin L3 from Fasciola hepatica induces NLRP3 inflammasome alternative activation in murine dendritic cells (2019), Front. Immunol., 10, 552 .
[Mebius 2018] Mebius, M.M.; Op Heij, J.M.J.; Tielens, A.G.M.; de Groot, P.G.; Urbanus, R.T.; van Hellemond, J.J. Fibrinogen and fibrin are novel substrates for Fasciola hepatica cathepsin L peptidases (2018), Mol. Biochem. Parasitol., 221, 10-13 .
[Ferraro 2019] Ferraro, F.; Merlino, A.; Gil, J.; Cerecetto, H.; Corvo, I.; Cabrera, M. Cathepsin L inhibitors with activity against the liver fluke identified from a focus library of quinoxaline 1,4-di-N-oxide derivatives (2019), Molecules, 24, 2348 .
[Hernandez Alvarez 2015] Hernandez Alvarez, L.; Naranjo Feliciano, D.; Hernandez Gonzalez, J.E.; de Oliveira Soares, R.O.; Barreto Gomes, D.E.; Pascutti, P.G. Insights into the Interactions of Fasciola hepatica cathepsin L3 with a substrate and potential novel inhibitors through in silico approaches (2015), PLoS Negl. Trop. Dis., 9, e0003759 .